thymidylate 5'-phosphatase
Rhea reaction RHEA:11080

Enzyme classification: EC 3.1.3.35, thymidylate 5'-phosphatase
Equation: dTMP + H2O = thymidine + phosphate
Participants:
- dTMP [dTMP(2−)]: CHEBI:63528; formula C10H13N2O8P, charge -2; SMILES Cc1cn([C@H]2C[C@H](O)[C@@H](COP(=O)([O-])[O-])O2)c(=O)[nH]c1=O
- H2O [water]: CHEBI:15377; formula H2O, charge 0; SMILES O
- thymidine: CHEBI:17748; formula C10H14N2O5, charge 0; SMILES Cc1cn([C@H]2C[C@H](O)[C@@H](CO)O2)c(=O)[nH]c1=O
- phosphate [hydrogenphosphate]: CHEBI:43474; formula HO4P, charge -2; SMILES O=P([O-])([O-])O
Reaction SMILES (left to right): CC1=CN([C@H]2C[C@H](O)[C@@H](COP(=O)([O-])[O-])O2)C(=O)NC1=O.[H]O[H]>>CC1=CN([C@H]2C[C@H](O)[C@@H](CO)O2)C(=O)NC1=O.O=P([O-])([O-])O
Status: approved, chemically balanced.
Gene Ontology function: GO:0002953 5'-deoxynucleotidase activity
Cross-references: MetaCyc THYMIDYLATE-5-PHOSPHATASE-RXN; KEGG R01569
Specific form of: a 2'-deoxyribonucleoside 5'-phosphate + H2O = a 2'-deoxyribonucleoside + phosphate (RHEA:36167)

Enzymes curated in Swiss-Prot (10 proteins, 5 organisms):
- Escherichia coli (strain K12): yjjG, Pyrimidine 5'-nucleotidase YjjG (P0A8Y1; experimental; PMID:15489502, PMID:17286574); yfbR, 5'-deoxynucleotidase YfbR (P76491; experimental; PMID:15489502, PMID:18353368)
- Homo sapiens (Human): NT5E, 5'-nucleotidase (P21589; experimental; PMID:22997138, PMID:34403084); NT5C, 5'(3')-deoxyribonucleotidase, cytosolic type (Q8TCD5; by similarity); NT5M, 5'(3')-deoxyribonucleotidase, mitochondrial (Q9NPB1; experimental; PMID:10899995, PMID:16004879)
- Mus musculus (Mouse): Nt5e, 5'-nucleotidase (Q61503; by similarity); Nt5m, 5'(3')-deoxyribonucleotidase, mitochondrial (Q8VCE6; by similarity); Nt5c, 5'(3')-deoxyribonucleotidase, cytosolic type (Q9JM14; experimental; PMID:10681516)
- Bos taurus (Bovine): NT5E, 5'-nucleotidase (Q05927; by similarity)
- Rattus norvegicus (Rat): Nt5e, 5'-nucleotidase (P21588; by similarity)

Literature: PMID:958986
